MNXR108059: (2E,6E)-farnesol 2-cis-trans-isomerase

Reaction: (2Z,6E)-farnesol (MNXM1107774) = (2E,6E)-farnesol (MNXM727075)
Mass and charge balanced.
Compounds:
- (2Z,6E)-farnesol (MNXM1107774; chebi:16774), C15H26O, charge 0, SMILES CC(C)=CCC/C(C)=C/CC/C(C)=C\CO
- (2E,6E)-farnesol (MNXM727075; chebi:16619), C15H26O, charge 0, SMILES CC(C)=CCC/C(C)=C/CC/C(C)=C/CO
EC numbers: 5.2.1.9 (farnesol 2-isomerase)

The same reaction in each source database:
- KEGG R03265 ((2E,6E)-farnesol 2-cis-trans-isomerase): (2E,6E)-Farnesol <=> (2Z,6E)-Farnesol
- MetaCyc FARNESOL-2-ISOMERASE-RXN: (2E,6E)-farnesol = 2-cis,6-trans-farnesol
- Rhea 13401: (2E,6E)-farnesol = (2Z,6E)-farnesol
- ModelSEED rxn02338 (2-trans,6-trans-Farnesol 2-cis-trans-isomerase; (2E,6E)-farnesol 2-cis-trans-isomerase; 2-trans,6-trans-farnesol 2-cis-trans-isomerase; R03265; farnesol 2-isomerase; farnesol isomerase): 2-trans,6-trans-Farnesol = 2-cis,6-trans-Farnesol
